aspartyl-alanyl-histidyl-lysine
Homo sapiens, Comparative Toxicogenomics Database, MeSH C431583

Aspartyl-alanyl-histidyl-lysine results in increased activity of protein:
- PROC (PMID 11820775)

Interactions in context:
- aspartyl-alanyl-histidyl-lysine inhibits the reaction [cupric chloride results in decreased activity of PROC protein] (PMID 11820775)
